jmjd6 (ZFIN:ZDB-GENE-040426-17)
GO-CAM causal activity model. Organism: Danio rerio.

Annotated activities:
- jmjd6 acts causally upstream of or within phagocytosis [mutant phenotype: PMID 15469976]